Ube2j1 (MGI:MGI:1926245)
Organism: Mus musculus
Type: Gene Ontology causal activity model

Annotated activities:
- Ube2j1 acts causally upstream of or within regulation of tumor necrosis factor production (occurs in macrophage) [PMID 24020373]
- Ube2j1 acts causally upstream of or within spermatid development [PMID 25320092]
- Ube2j1 acts causally upstream of or within ERAD pathway [GO_REF:0000008]
- Ube2j1 has ubiquitin conjugating enzyme activity [PMID 10708578]